# L-gulonate 3-dehydrogenase
EC 1.1.1.45
Class: Oxidoreductases > Acting on the CH-OH group of donors > With NAD+ or NADP+ as acceptor
Systematic name: L-gulonate:NAD+ 3-oxidoreductase
Also called: L-3-aldonate dehydrogenase; L-3-aldonic dehydrogenase; L-gulonic acid dehydrogenase; L-beta-hydroxyacid dehydrogenase; L-beta-hydroxy-acid-NAD+-oxidoreductase; L-3-hydroxyacid dehydrogenase

[Reaction]
  L-gulonate + NAD+ = 3-dehydro-L-gulonate + NADH + H+

[Reactions in KEGG]
  L-Gulonate + NAD+ <=> 3-Dehydro-L-gulonate + NADH + H+ (R02640)

[Substrates]
  L-gulonate; NAD+

[Products]
  3-dehydro-L-gulonate; NADH; H+

[Pathways]
  Pentose and glucuronate interconversions (map00040)
  Metabolic pathways (map01100)

[Comment]
  Also oxidizes other L-3-hydroxyacids.

[Orthologs]
  L-gulonate 3-dehydrogenase (CRYL1, K13247): human CRYL1

[History]
  EC 1.1.1.45 created 1961

[References]
  Dworsky P and Hoffmann-Ostenhof O. L-3-Aldonic acid dehydrogenase from Schwanniomyces occidentalis. Acta Biochim Pol 11:269-277 (1964)
  Smiley JD and Ashwell G. Purification and properties of beta-L-hydroxy acid dehydrogenase. II. Isolation of beta-keto-L-gluconic acid, an intermediate in L-xylulose biosynthesis. J Biol Chem 236:357-364 (1961)
